A KEGG reference pathway (all organisms)

## Reaction sequence 1
1) Heparan sulfate <=> (GlcA)2 (GlcN)1 (GlcNAc)1 (LIdoA)1 (S)4. Reaction R07811: Heparan sulfate + H2O <=> Heparan sulfate + G13034 [EC 3.2.1.166, 3.2.1.-]. Catalysed by heparanase (HPSE, K07964); heparanase 2 (HPSE2, K07965). Genes: human HPSE, HPSE2; Arabidopsis GUS2, GUS3, GUS1.
2) (GlcA)2 (GlcN)1 (GlcNAc)1 (LIdoA)1 (S)4 => (GlcA)2 (GlcN)1 (GlcNAc)1 (LIdoA)1 (S)3. Reaction R07812: G13034 + H2O <=> G13035 + Sulfate [EC 3.1.6.13]. Catalysed by iduronate 2-sulfatase (IDS, K01136). Genes: human IDS.
3) (GlcA)2 (GlcN)1 (GlcNAc)1 (LIdoA)1 (S)3 => (GlcA)2 (GlcN)1 (GlcNAc)1 (S)3. Reaction R07813: G13035 + H2O <=> G13036 + L-Iduronic acid [EC 3.2.1.76]. Catalysed by L-iduronidase (IDUA, K01217). Genes: human IDUA.
4) (GlcA)2 (GlcN)1 (GlcNAc)1 (S)3 => (GlcA)2 (GlcN)1 (GlcNAc)1 (S)2. Reaction R07814: G13036 + H2O <=> G13037 + Sulfate [EC 3.10.1.1]. Catalysed by N-sulfoglucosamine sulfohydrolase (SGSH, K01565). Genes: human SGSH.
5) (GlcA)2 (GlcN)1 (GlcNAc)1 (S)2 => (GlcA)2 (GlcNAc)2 (S)2. Reaction R07815: Acetyl-CoA + G13037 <=> CoA + G13038 [EC 2.3.1.78]. Catalysed by heparan-alpha-glucosaminide N-acetyltransferase (HGSNAT, K10532). Genes: human HGSNAT; Arabidopsis AT5G27730.
6) (GlcA)2 (GlcNAc)2 (S)2 => (GlcA)2 (GlcNAc)1 (S)2. Reaction R07816: G13038 + H2O <=> G13039 + N-Acetyl-D-glucosamine [EC 3.2.1.50]. Catalysed by alpha-N-acetylglucosaminidase (NAGLU, K01205). Genes: human NAGLU; Arabidopsis CYL1.
7) (GlcA)2 (GlcNAc)1 (S)2 => (GlcA)2 (GlcNAc)1 (S)1. Reaction R07817: G13039 + H2O <=> G13040 + Sulfate [EC 3.1.6.18]. Enzyme: glucuronate-2-sulfatase.
8) (GlcA)2 (GlcNAc)1 (S)1 => (GlcA)1 (GlcNAc)1 (S)1. Reaction R07818: G13040 + H2O <=> G09660 + D-Glucuronate [EC 3.2.1.31]. Catalysed by beta-glucuronidase (uidA, GUSB, K01195). Genes: human GUSB; E. coli uidA.
9) (GlcA)1 (GlcNAc)1 (S)1 => (GlcA)1 (GlcNAc)1. Reaction R07819: G09660 + H2O <=> G02632 + Sulfate [EC 3.1.6.14]. Catalysed by N-acetylglucosamine-6-sulfatase (GNS, K01137). Genes: human GNS.

## Reaction sequence 2
1) Keratan sulfate => (Gal)2 (GlcNAc)2 (S)3. Reaction R07805: Keratan sulfate + H2O <=> Keratan sulfate + G01945 [EC 3.2.1.103]. Enzyme: keratan-sulfate endo-1,4-beta-galactosidase.
2) (Gal)2 (GlcNAc)2 (S)3 => (Gal)2 (GlcNAc)2 (S)2. Reaction R07806: G01945 + H2O <=> G01977 + Sulfate [EC 3.1.6.4]. Catalysed by N-acetylgalactosamine-6-sulfatase (GALNS, K01132). Genes: human GALNS.
3) (Gal)2 (GlcNAc)2 (S)2 => (Gal)1 (GlcNAc)2 (S)2. Reaction R07807: G01977 + H2O <=> G13073 + D-Galactose [EC 3.2.1.23]. Catalysed by beta-galactosidase (GLB1, ELNR1, K12309). Genes: human GLB1; Arabidopsis BGAL17, BGAL2.
4) (Gal)1 (GlcNAc)2 (S)2 => (Gal)1 (GlcNAc)2 (S)1. Reaction R07808: G13073 + H2O <=> G13074 + Sulfate [EC 3.1.6.14]. Catalysed by N-acetylglucosamine-6-sulfatase (GNS, K01137). Genes: human GNS.
5) (Gal)1 (GlcNAc)2 (S)1 => (Gal)1 (GlcNAc)1 (S)1. Reaction R07809: G13074 + H2O <=> G01391 + N-Acetyl-D-glucosamine [EC 3.2.1.52]. Catalysed by hexosaminidase (HEXA_B, K12373). Genes: human HEXA, HEXB; Arabidopsis HEXO2, HEXO3, HEXO1.
Alternative to steps 4-5: (Gal)1 (GlcNAc)2 (S)2 => (Gal)1 (GlcNAc)1 (S)1. Reaction R07810: G13073 + H2O <=> G01391 + N-Acetyl-D-glucosamine 6-sulfate [EC 3.2.1.52]. Catalysed by hexosaminidase (HEXA_B, K12373). Genes: human HEXA, HEXB; Arabidopsis HEXO2, HEXO3, HEXO1.

## Reaction sequence 3
1) Dermatan sulfate => (GalNAc)2 (GlcA)1 (LIdoA)1 (S)3. Reaction R07820: Dermatan sulfate + H2O <=> Dermatan sulfate + G13041 [EC 3.2.-.-].
2) (GalNAc)2 (GlcA)1 (LIdoA)1 (S)3 => (GalNAc)2 (GlcA)1 (LIdoA)1 (S)2. Reaction R07821: G13041 + H2O <=> G13042 + Sulfate [EC 3.1.6.13]. Catalysed by iduronate 2-sulfatase (IDS, K01136). Genes: human IDS.
3) (GalNAc)2 (GlcA)1 (LIdoA)1 (S)2 => (GalNAc)2 (GlcA)1 (S)2. Reaction R07822: G13042 + H2O <=> G12336 + L-Iduronic acid [EC 3.2.1.76]. Catalysed by L-iduronidase (IDUA, K01217). Genes: human IDUA.
4) (GalNAc)2 (GlcA)1 (S)2 => (GalNAc)2 (GlcA)1 (S)1. Reaction R07823: G12336 + H2O <=> G13043 + Sulfate [EC 3.1.6.12]. Catalysed by arylsulfatase B (ARSB, K01135). Genes: human ARSB.
5) (GalNAc)2 (GlcA)1 (S)1 => DWA-2. Reaction R07824: G13043 + H2O <=> DWA-2 + N-Acetylgalactosamine [EC 3.2.1.35]. Catalysed by hyaluronoglucosaminidase (hya, K01197). Genes: human HYAL4, HYAL1, SPAM1, HYAL3, HYAL2.

## Further reactions
(GalNAc)2 (GlcA)1 (S)2 => DWA-2. Reaction R07825: G12336 + H2O <=> DWA-2 + N-Acetylgalactosamine 4-sulfate [EC 3.2.1.35]. Catalysed by hyaluronoglucosaminidase (hya, K01197). Genes: human HYAL4, HYAL1, SPAM1, HYAL3, HYAL2.
Hyaluronic acid => (GlcA)2 (GlcNAc)2. Reaction R10905: Hyaluronic acid + H2O <=> Hyaluronic acid + G00526 [EC 3.2.1.35]. Catalysed by hyaluronoglucosaminidase (hya, K01197). Genes: human HYAL4, HYAL1, SPAM1, HYAL3, HYAL2.
(GlcA)2 (GlcNAc)2 => (GlcA)1 (GlcNAc)2. Reaction R10830: G00526 + H2O <=> G00711 + D-Glucuronate [EC 3.2.1.31]. Catalysed by beta-glucuronidase (uidA, GUSB, K01195). Genes: human GUSB; E. coli uidA.
(GlcA)1 (GlcNAc)2 <=> (GlcA)1 (GlcNAc)1. Reaction R10831: G00711 + H2O <=> G10008 + N-Acetyl-D-glucosamine [EC 3.2.1.52]. Catalysed by beta-N-acetylhexosaminidase (nagZ, K01207). Genes: E. coli nagZ.

## Other compounds on the map
Chondroitin 4-sulfate (C00634)

Name of this pathway: Glycosaminoglycan degradation
KEGG reference pathway map00531
Class: Metabolism > Glycan biosynthesis and metabolism

## Modules
Dermatan sulfate degradation (M00076)
Chondroitin sulfate degradation (M00077)
Heparan sulfate degradation (M00078)
Keratan sulfate degradation (M00079)

## Network elements (human)
Dermatan sulfate degradation (N00610)
Heparan sulfate degradation (N00615)
Keratan sulfate degradation (N00623)

## Diseases
Mucopolysaccharidosis type IV (H00123)
GM2 gangliosidoses (H00124)
Mucopolysaccharidosis type I (H00128)
Mucopolysaccharidosis type II (H00129)
Mucopolysaccharidosis type III (H00130)
Mucopolysaccharidosis type VI (H00131)
Mucopolysaccharidosis type VII (H00132)
Mucopolysaccharidosis type IX (H00133)
GM1 gangliosidosis (H00281)
Mucopolysaccharidosis (H00421)
Gangliosidosis (H00426)
Urofacial syndrome (H00753)
Tay-Sachs disease (H02016)
Sandhoff disease (H02017)

## Related pathways
Glycosaminoglycan biosynthesis - chondroitin sulfate / dermatan sulfate (map00532)
Glycosaminoglycan biosynthesis - keratan sulfate (map00533)
Glycosaminoglycan biosynthesis - heparan sulfate / heparin (map00534)

## Cross-references
GO: 0006027

## References
Greiling H et al. Increased urinary excretion of keratan sulfate in fucosidosis. J Clin Chem Clin Biochem 16:329-34 (1978) PMID:27570
Fuchs W et al. Intralysosomal formation and metabolic fate of N-acetylglucosamine 6-sulfate from keratan sulfate. Eur J Biochem 151:551-6 (1985) PMID:3161730
